Iodopsin (cpd03513) in ModelSEED biochemistry

formula C20H28R, charge 0, mass 269.0; SMILES *=C/C=C(C)/C=C\C=C(C)\C=C\C1=C(C)CCCC1(C)C

KEGG C05917

Formed in:
- Retinal <=> Iodopsin (rxn01534)
- 11-cis-Retinal <=> Iodopsin (rxn02714)
- Retinal <=> Iodopsin + hn (rxn15305)